Pathway figure: Phosphate-induced cellular damage mechanisms
Paper: Phosphate and Inflammation in Health and Kidney Disease. Carlos Novillo-Sarmiento, et al. Int J Mol Sci. 2026 Jan;27(1). PMC12787039, F2
Automatic matches of the figure's words to Homo sapiens gene names (unchecked): NOX4, CPP, NLRP3, RUNX2, BMP2, MIA

Caption: Phosphate-induced cellular damage mechanisms. In VSMCs, extracellular phosphate overload promotes phosphate influx through the PiT-1 cotransporter, triggering mitochondrial dysfunction, NOX4-derived ROS production, and activation of pro-inflammatory (NLRP3 inflammasome) and profibrotic pathways (NF-κB, TGF-β, and Wnt/β-catenin). These events collectively result in cytokine release. The resulting inflammatory mi-lieu, together with increased expression of Runx2, osteocalcin, and BMP-2, and decreased levels of miR-125b, drives the acquisition of an osteogenic phenotype, which is further exacerbated by the formation of CPPs. In ECs, high phosphate concentrations similarly induce oxidative stress, mitochondrial dysfunction, NOX4-derived ROS production, inflammation, and fibrosis through CPPs and the NF-κB, TGF-β, and Wnt/β-catenin pathways. Excess phosphate also induces cell death and senescence through CPP formation and eNOS uncoupling. VSMCs: Vascular Smooth Muscle Cells; PiT-1: Sodium-dependent phosphate cotransporter 1; NOX4: NADPH Oxidase 4; ROS: Reactive Oxygen Species; NLRP3: NOD-, LRR- and pyrin domain-containing protein 3; NF-κB: Nuclear Factor kappa B; TGF-β: Transforming Growth Factor Beta; MIA: Malnutrition–Inflammation–Atherosclerosis; Runx2: Runt-related transcription factor 2; BMP-2: Bone Morphogenetic Protein 2; CPPs: Calciprotein Particles; ECs: Endothelial Cells; eNOS: Endothelial Nitric Oxide Synthase; CKD: Chronic Kidney Disease
